# Ppm1j (protein phosphatase 1J)

Organism: Mus musculus
Source: PhosphoSitePlus regulatory sites

Modified sites with a known effect (1):
- S92 phosphorylation: HAGRAVQsPPDTGRR | function: enzymatic activity, inhibited; protein conformation | PMID 18553930

Protein type: EC 3.1.3.16; PHOSPHATASE; Protein phosphatase, Ser/Thr (non-receptor)
UniProt: Q149T7
